methylerythritol phosphate pathway I

Organisms with evidence: Escherichia coli, Populus trichocarpa, Vitis vinifera
Source: PlantCyc 17.0

Identifier: NONMEVIPP-PWY
Pathway class: Methylerythritol Phosphate Pathways
Part of: isoprene biosynthesis I; superpathway of ergosterol biosynthesis II; taxadiene biosynthesis (engineered); superpathway of geranylgeranyl pyrophosphate biosynthesis II (via MEP)
Linked pathways: prenyl pyrophosphate -> geranyl pyrophosphate biosynthesis; 3-methylbut-3-en-1-yl pyrophosphate -> geranyl pyrophosphate biosynthesis -> Polyprenyl Biosynthesis
Expected taxonomic range: Bacteria; Viridiplantae
References: PMID 18437529, 12052510, 15796607, 10698701, 11752431, 11675382, 11180061, 10655484, 17634747

Summary:
General Information: The biosynthesis of isopentenyl diphosphate (IPP) occurs via two distinct routes: the mevalonate pathway I (MVA pathway) and the methylerythritol phosphate pathway I (MEP pathway, this pathway). In the former, IPP is synthesized from the condensation of three acetyl-CoA molecules; in contrast, in the MEP pathway IPP is synthesized via the condensation of pyruvate and D-glyceraldehyde 3-phosphate. For many years, the MVA pathway was considered to be the sole source of IPP in all living organisms, however, several inconsistencies led to the discovery of the MEP pathway in bacteria and plants. In plants the MVA pathway is located in the cytosol whilst the MEP pathway is found in plastids. In addition to the plastids of plants, the MEP pathway is present in many bacteria. However, it is not present in mammals.

Reactions in order:
1. H+ + pyruvate + D-glyceraldehyde 3-phosphate => 1-deoxy-D-xylulose 5-phosphate + CO2 (EC 2.2.1.7; DXS-RXN)
   enzyme: 1-deoxy-D-xylulose 5-phosphate synthase [Arabidopsis thaliana], encoded by CLA1 (AT4G15560); evidence: PMID 10982425. Note: The Arabidopsis thaliana CLA1 gene was heterologously expressed in E. coli as a fusion protein (GST-CLA1). The fusion protein was tested for its ability to catalyze the formation of 1-deoxy-D-xylulose 5-phosphate (DXP) in the presence of pyruvate and glyceraldehyde-3-phosphate and thereby confirmed the DXP synthase activity of the protein. Additionally, the mutant plants cla1-1 display an albino phenotype (no chlorophyll production) which can be partially rescued by the supplementation of synthetic, non-phosphorylated DX (1-deoxy-D-xylulose) in the growth medium.
2. 1-deoxy-D-xylulose 5-phosphate + NADPH + H+ <=> 2-C-methyl-D-erythritol 4-phosphate + NADP+ (EC 1.1.1.267; DXPREDISOM-RXN)
   enzyme: 1-deoxy-D-xylulose 5-phosphate reductoisomerase [Arabidopsis thaliana], encoded by DXR (AT5G62790); located in chloroplast; evidence: PMID 12177470. Note: The Arabidopsis thaliana DXR gene was heterologously expressed in an E. coli lethal mutant defective in the dxr gene and shown to rescue the mutant phenotype. Rescue was achieved with two truncated version of the Arabidopsis DXR gene: a long version missing some of the N-terminal region (residues 55-477) and a shorter version missing the entire N-terminal region (residue 81-477). Importantly however, the longer version led to a more vigorous growth of the rescued cells, demonstrating that the N-terminal proline-rich region (residues 57-80) contains elements that are important for activity or stability of the protein when expressed in E. coli.
3. H+ + 2-C-methyl-D-erythritol 4-phosphate + CTP => 4-(cytidine 5'-diphospho)-2-C-methyl-D-erythritol + pyrophosphate (EC 2.7.7.60; 2.7.7.60-RXN)
   enzyme: 4-diphosphocytidyl-2C-methyl-D-erythritol synthase [Arabidopsis thaliana], encoded by MCT (AT2G02500); evidence: PMID 10841550. Note: The Arabidopsis thaliana MCT gene was heterologously expressed in E. coli. The recombinant protein was purified to homogeneity and shown to catalyze the transfer of a cytidyl phosphate group to 2C-methyl-D-erythritol 4-phosphate, a function also known as 4-diphosphocytidyl-2C-methyl-D-erythritol synthase activity. The enzyme was shown to be able to use several nucleotide triphosphates as substrates although CTP was by far the best substrate. Additionally, the recombinant enzyme demonstrated an absolute requirement for divalent cations (Mg2+ resulted in the highest activity).
4. 4-(cytidine 5'-diphospho)-2-C-methyl-D-erythritol + ATP => H+ + 2-phospho-4-(cytidine 5'-diphospho)-2-C-methyl-D-erythritol + ADP (EC 2.7.1.148; 2.7.1.148-RXN)
   enzyme: 4-diphosphocytidyl-2-C-methyl-D-erythritol kinase [Solanum lycopersicum], encoded by YchB; activated by Mg2+; evidence: PMID 10880567. Note: The Solanum lycopersicum (tomato) ortholog of the Escherichia coli ispE gene encodes a protein which phosphorylates the position 2 hydroxy group of 4-diphosphocytidyl-2C-methyl-D-erythritol. This was shown by heterologously expressing the tomato gene in Escherichia coli and purifying to homogeneity the recombinant gene product. The resulting protein was assayed and shown to have 4-diphosphocytidyl-2C-methyl-D-erythritol kinase activity. Divalent cations, preferably Mg2+, are required for activity. This enzyme was unable to catalyze the phosphorylation of isopentenyl monophosphate.
5. 2-phospho-4-(cytidine 5'-diphospho)-2-C-methyl-D-erythritol => 2-C-methyl-D-erythritol-2,4-cyclopyrophosphate + CMP (EC 4.6.1.12; RXN0-302)
   enzyme: 2C-methyl-D-erythritol 2,4-cyclodiphosphate synthase [Arabidopsis thaliana], encoded by IspF (AT1G63970); evidence: PMID 16231155. Note: The Arabidopsis thaliana IspF gene was heterologously expressed in an E. coli lethal mutant defective in the ispF gene and shown to rescue the mutant phenotype. Seedlings defective in the Arabidopsis gene display an albino phenotype containing less than 1% and about 2% of the wildtype chlorophylls and carotenoids content, respectively.
6. 2-C-methyl-D-erythritol-2,4-cyclopyrophosphate + a reduced flavodoxin => (E)-4-hydroxy-3-methylbut-2-en-1-yl pyrophosphate + an oxidized flavodoxin + H2O + H+ (EC 1.17.7.3; RXN-15878)
   no enzyme is linked to this step in the database
7. (E)-4-hydroxy-3-methylbut-2-en-1-yl pyrophosphate + a reduced flavodoxin => 3-methylbut-3-en-1-yl pyrophosphate + an oxidized flavodoxin + H2O (EC 1.17.7.4; RXN-24044)
   no enzyme is linked to this step in the database
8. 3-methylbut-3-en-1-yl pyrophosphate <=> prenyl pyrophosphate (EC 5.3.3.2; IPPISOM-RXN)
   enzyme: isopentenyl diphosphate isomerase [Arabidopsis thaliana], encoded by IPP2 (AT3G02780); evidence: PMID 9484444, 18303110. Note: The Arabidopsis thaliana IPP2 gene was heterologously expressed in E. coli. Clarified crude extracts containing IPP2 were shown to possess isopentenyl diphosphate (IPP) isomerase activity, well above background levels. This enzyme allows for the interconversion of IPP with dimethylallyldiphosphate (DMAPP). There is genetic evidence that this protein functions in the mevalonate pathway I (eukaryotes and bacteria) but not the MEP biosynthetic pathway.
   enzyme: isopentenyl-diphosphate delta-isomerase [Arabidopsis thaliana], encoded by IPP2 (AT3G02780); evidence: PMID 9484444, 18303110. Note: The Arabidopsis thaliana IPP2 gene was heterologously expressed in E. coli. Clarified crude extracts containing IPP2 were shown to possess isopentenyl diphosphate (IPP) isomerase activity, well above background levels. This enzyme allows for the interconversion of IPP with dimethylallyldiphosphate (DMAPP). There is genetic evidence that this protein functions in the mevalonate pathway I (eukaryotes and bacteria) but not the MEP biosynthetic pathway.
   enzyme: isopentenyl pyrophosphate isomerase [Capsicum annuum], gene not recorded. Note: The enzyme was isolated by affinity chromatography and purified to homogeneity from Capsicum chromoplasts. In chromoplasts, this protein behaves as an intergral component of the phytoene synthase complex involved in superpathway of carotenoid biosynthesis in plants. The enzyme is devoid of prenyltransferase activity.
   enzyme: isopentenyl diphosphate isomerase [Arabidopsis thaliana], encoded by IPP1 (AT5G16440); evidence: PMID 9484444, 18303110. Note: The Arabidopsis thaliana IPP1 gene was heterologously expressed in E. coli. Clarified crude extracts containing IPP1 were shown to possess isopentenyl diphosphate (IPP) isomerase activity, well above background levels. This enzyme allows for the interconversion of IPP with dimethylallyldiphosphate (DMAPP). There is genetic evidence that this protein functions in the mevalonate pathway I (eukaryotes and bacteria) but not the MEP biosynthetic pathway.
   enzyme: isopentenyl-diphosphate delta-isomerase [Arabidopsis thaliana], encoded by IPP1 (AT5G16440); evidence: PMID 9484444, 18303110. Note: The Arabidopsis thaliana IPP1 gene was heterologously expressed in E. coli. Clarified crude extracts containing IPP1 were shown to possess isopentenyl diphosphate (IPP) isomerase activity, well above background levels. This enzyme allows for the interconversion of IPP with dimethylallyldiphosphate (DMAPP). There is genetic evidence that this protein functions in the mevalonate pathway I (eukaryotes and bacteria) but not the MEP biosynthetic pathway.
9. (E)-4-hydroxy-3-methylbut-2-en-1-yl pyrophosphate + a reduced flavodoxin => prenyl pyrophosphate + an oxidized flavodoxin + H2O (EC 1.17.7.4; RXN-24043)
   no enzyme is linked to this step in the database
   follows step 6

Genes (7): CLA1, DXR, MCT, YchB, IspF, IPP2, IPP1
